Relations of Homo sapiens BAX in PhosphoSitePlus, through Pathway Commons

BAX has its phosphorylation controlled by AKT1 [PMID 15642728, 16679323, 17525161, 17911107, 34587475, 35250564 and 1 more]; GSK3B [PMID 15525785, 17911107]; PRKCZ [PMID 15642728, 16679323, 17525161, 17911107, 34587475, 35250564 and 1 more].
BAX has its state changed by AKT1 [PMID 15642728, 16679323, 17525161, 17911107, 20664932, 34587475 and 2 more]; PRKCZ [PMID 15642728, 16679323, 17525161, 17911107, 34587475, 35250564 and 1 more].